# Laurin-Sandrow syndrome
KEGG disease H02333
Category: Congenital malformation

Laurin-Sandrow syndrome (LSS) is a rare autosomal dominant disorder characterized by polysyndactyly of hands and/or feet, mirror image duplication of the feet, and nasal defects. It has been shown that small microduplications within the ZRS region are the underlying genetic cause of LSS. ZRS is highly conserved in all vertebrates with limb appendages and consists of an 800bp enhancer sequence located within intron 5 of LMBR1.

Genes
(LSS) ZRS/LMBR1 (limb development membrane protein 1)

Classification
Human diseases in ICD-11 classification > 20 Developmental anomalies > Multiple developmental anomalies or syndromes > LD26  Syndromes with limb anomalies as a major feature

Comment
ZPA regulatory sequence (ZRS) is a 800 base pair sequence within intron 5 of LMBR1, which is nearly 1 megabase upstream of the SHH gene.

Cross-references
ICD-11: LD26.2
MeSH: C535689
OMIM: 135750

References
Marino-Enriquez A et al. Laurin-Sandrow syndrome: review and redefinition. Am J Med Genet A 146A:2557-65 (2008) doi:10.1002/ajmg.a.32393
Lohan S et al. Microduplications encompassing the Sonic hedgehog limb enhancer ZRS are associated with Haas-type polysyndactyly and Laurin-Sandrow syndrome. Clin Genet 86:318-25 (2014) PMID:24456159 [LSS]
